A compound

Properties:
Formula: C13H21NO10
Exact mass: 351.1165
Mol weight: 351.31

Reactions:
this compound + H2O <=> N-Acetylneuraminate + Acetate (R08601, EC 3.1.1.53)

This compound is N-Acetyl-9-O-acetylneuraminate.
KEGG compound C04017
Also called: N-Acetyl-9-O-acetylneuraminic acid

Cross-references:
PubChem: 6723
PDB-CCD: 5N6[PDBj]
NIKKAJI: J796.439K
